quinone
organism not stated, Comparative Toxicogenomics Database, MeSH C004532

Quinone binds to protein:
- ALB (PMID 22154986)

Quinone results in decreased susceptibility to protein:
- IFNG (PMID 3422522)

Interactions in context:
- NFE2L2 protein results in decreased susceptibility to quinone (PMID 21059386)
- [NFE2L2 protein results in decreased susceptibility to quinone] which results in increased abundance of Glutathione (PMID 21059386)

Effects on cell and tissue processes:
- [Glutathione binds to and results in increased stability of quinone] which results in decreased xenobiotic catabolic process (PMID 32347096)
